(25R)-5beta-cholestane-3alpha,7alpha,26-triol (cpd22725) in ModelSEED biochemistry

formula C27H48O3, charge 0, mass 420.0; SMILES C[C@@H](CO)CCC[C@@H](C)[C@H]1CC[C@H]2[C@@H]3[C@H](O)C[C@@H]4C[C@H](O)CC[C@]4(C)[C@H]3CC[C@]12C; InChIKey OQIJRBFRXGIHMI-WKNWCLFJSA-N

MetaCyc CPD-10586

Formed in:
- NADPH + O2 + H+ + 5beta-Cholestane-3alpha,7alpha-diol => H2O + NADP + (25R)-5beta-cholestane-3alpha,7alpha,26-triol (rxn25880, EC 1.14.13.15)
- O2 + 2 H+ + 5beta-Cholestane-3alpha,7alpha-diol + 2 Reduced-adrenal-ferredoxins <=> H2O + (25R)-5beta-cholestane-3alpha,7alpha,26-triol + 2 Oxidized-adrenal-ferredoxins (rxn47421)
Consumed in:
- NAD + (25R)-5beta-cholestane-3alpha,7alpha,26-triol <=> NADH + H+ + (25R)-3alpha,7alpha-dihydroxy-5beta-cholestan-26-al (rxn25881, EC 1.1.1.161)
- O2 + 2 H+ + (25R)-5beta-cholestane-3alpha,7alpha,26-triol + 2 Reduced-adrenal-ferredoxins <=> 2 H2O + (25R)-3alpha,7alpha-dihydroxy-5beta-cholestan-26-al + 2 Oxidized-adrenal-ferredoxins (rxn44623)